Organism: Homo sapiens

Regulation collected from pathway and interaction resources:
1. IKBKB (Inhibitor of nuclear factor kappa-B kinase subunit beta) acts on [this gene product] [PhosphoPoint, SPIKE; PMID 14743216, 17145710]
2. CEBPA (CCAAT/enhancer-binding protein alpha) activates [this gene product] [SPIKE, Wang; PMID 15676205]
3. Signalling regulators without a cited paper, each activates [this gene product]: MYB, SPI1 [Wang]
4. ELF4 (ETS-related transcription factor Elf-4) induces transcription of [this gene product] [ExTRI, GEREDB, SIGNOR; PMID 10400620, 10629860, 12151102, 14976184, 15013761, 15504356, 16904644]
5. CTNNB1 (Catenin beta-1) induces transcription of [this gene product] [TFactS; PMID 17273793]
6. FOXP3 (Forkhead box protein P3) regulates transcription of [this gene product] [HTRIdb; PMID 20554955]
7. PGR (Progesterone receptor) induces transcription of [this gene product] [ExTRI, NTNU.Curated; PMID 3458241]
8. SP1 (Transcription factor Sp1) induces transcription of [this gene product] [ExTRI, TRRUST, DoRothEA confidence D; PMID 15504356]
9. YY1 (Transcriptional repressor protein YY1) induces transcription of [this gene product] [ExTRI, NTNU.Curated; PMID 19002874]
10. Binding partners, no direction known: LTF [HPRD, SPIKE; PMID 9359845, 16189514]; [this gene product] [HINT, IntAct; PMID 10350481, 10504240, 10556244, 11340658, 11599030, 21408218, 23353684, 24308818, 7990138, 9852096]

Intercellular roles and location: extracellular, intracellular, secreted

Target: LYZ
Identifier: P61626
Protein name: Lysozyme C